EGFR (epidermal growth factor receptor) and VEGFR (vascular endothelial growth factor receptor) signalization pathways
BRAF Mutated Colorectal Cancer: New Treatment Approaches. Javier Molina-Cerrillo, et al. Cancers (Basel). 2020 Jun;12(6):1571. PMC7353017, F1

EGFR (epidermal growth factor receptor) and VEGFR (vascular endothelial growth factor receptor) signalization pathways. BRAF plays a central role in this key pathway in colorectal cancer. In the legend is represented the different targeted therapeutic and drugs strategies developed in this setting of patients.

Candidate Homo sapiens genes, from OCR of the figure and alias matching: EGFR, NRAS, HRAS, KRAS, PIGF, BRAF, TFG, EGF, PTEN, PDK1, MTOR
